L-lysine biosynthesis via DAP pathway in Dictyoglomus turgidum (strain DSM 6724 / Z-1310)

Class: Amino-acid biosynthesis

Sub-pathway: (S)-tetrahydrodipicolinate from L-aspartate
Step 4 of 4: 4-hydroxy-tetrahydrodipicolinate reductase, gene dapB (Dtur_1148), UniProt B8E2S7, EC 1.17.1.8
  (S)-2,3,4,5-tetrahydrodipicolinate + NAD(+) + H2O = (2S,4S)-4-hydroxy-2,3,4,5-tetrahydrodipicolinate + NADH + H(+) [RHEA:35323]
  (S)-2,3,4,5-tetrahydrodipicolinate + NADP(+) + H2O = (2S,4S)-4-hydroxy-2,3,4,5-tetrahydrodipicolinate + NADPH + H(+) [RHEA:35331]
  Location: Cytoplasm
  Function: Catalyzes the conversion of 4-hydroxy-tetrahydrodipicolinate (HTPA) to tetrahydrodipicolinate.
  Evidence for the pathway: by sequence model
